Fumitremorgin B (cpd31241) in ModelSEED biochemistry

formula C27H33N3O5, charge 0, mass 479.242; SMILES COc1ccc2c3c(n(CC=C(C)C)c2c1)[C@H](C=C(C)C)N1C(=O)[C@@H]2CCCN2C(=O)[C@]1(O)[C@H]3O; InChIKey WEIYXEFMCIRZHC-MWGWWEMPSA-N

Synonyms: (5aR,6S,12S,14aS)-5a,6-dihydroxy-9-methoxy-11-(3-methylbut-2-en-1-yl)-12-(2-methylprop-1-en-1-yl)-1,2,3,5a,6,11,12,14a-octahydro-5H,14H-pyrrolo[1'',2'':4',5']pyrazino[1',2':1,6]pyrido[3,4-b]indole-5,14-dione; Lanosulin

KEGG C20630; MetaCyc CPD-15260; ChEBI 64531

Formed in:
- DMAPP + 12alpha,13alpha-Dihydroxyfumitremorgin C <=> PPi + Fumitremorgin B (rxn40251, EC 2.5.1.110)
Consumed in:
- 2 O2 + 2-Oxoglutarate + AH2 + Fumitremorgin B <=> H2O + CO2 + Succinate + A + Verruculogen (rxn40242, EC 1.14.11.38)
- 2 O2 + 2-Oxoglutarate + Donor-H2 + Fumitremorgin B <=> H2O + CO2 + Succinate + Verruculogen + Acceptor (rxn48119, EC 1.14.11.38)
- 2 O2 + 2-Oxoglutarate + 2 H+ + Donor-H2 + Fumitremorgin B <=> H2O + CO2 + Succinate + Verruculogen + Sulfur-Acceptors (rxn50450)
- 2 O2 + 2-Oxoglutarate + L-Ascorbate + Fumitremorgin B <=> H2O + CO2 + Succinate + Verruculogen (rxn59867)